Craniometadiaphyseal osteosclerosis with hip dysplasia
KEGG disease H03080
Category: Congenital malformation

Craniometadiaphyseal osteosclerosis with hip dysplasia (CMDOH) is a rare disorder characterized by macrocephaly, cranial hyperostosis, and vertebral endplate sclerosis. It has been reported that biallelic mutations in AXIN1 cause this disease. AXIN1 is a central component of the beta-catenin destruction complex. It is suggested that AXIN1 coordinates the action of osteoblasts and osteoclasts.

Genes
AXIN1 (axin 1)

Classification
Human diseases in ICD-11 classification > 20 Developmental anomalies > Multiple developmental anomalies or syndromes > LD24  Syndromes with skeletal anomalies as a major feature

Cross-references
ICD-11: LD24.1Y
OMIM: 620558

References
Terhal P et al. AXIN1 bi-allelic variants disrupting the C-terminal DIX domain cause craniometadiaphyseal osteosclerosis with hip dysplasia. Am J Hum Genet 110:1470-1481 (2023) doi:10.1016/j.ajhg.2023.07.011
